A compound

Properties
* Formula: C29H60O
* Exact mass: 424.4644
* Mol weight: 424.79

Classification
* Lipids > FA  Fatty acyls > FA05 Fatty alcohols

The compound described above: (10S)-Nonacosan-10-ol
KEGG compound C08385
Also called: Ginnol

Cross-references
* CAS: 2606-50-0
* PubChem: 10581
* ChEBI: 32948
* LIPIDMAPS: LMFA05000088
* KNApSAcK: C00001261
* NIKKAJI: J591.343H
